RbkR regulon
Pyrococcus furiosus DSM 3638, RegPrecise 3

Biological process: Riboflavin biosynthesis
Effector: Flavin mononucleotide
Regulator family: [Other]
Regulator locus tag: PF0988
Regulog: RbkR - Thermococcales
Regulator type: Transcription factor
Size: 5 genes in 2 operons
Method: comparative genomics reconstruction; positions are relative to the first gene's start codon

Regulated operons:
- ribBA-ribH-ribD-ribE. Sites: CTGTCTTATTTTTGGAACAC at -56 (score 4.9); TAGTTCTATACTTGAGACAT at -23 (score 4.6). Genes: ribBA (PF0064): 3,4-dihydroxy-2-butanone 4-phosphate synthase / GTP cyclohydrolase II (EC 3.5.4.25); ribH (PF0063): 6,7-dimethyl-8-ribityllumazine synthase (EC 2.5.1.9); ribD (PF0062): Diaminohydroxyphosphoribosylaminopyrimidine deaminase (EC 3.5.4.26) / 5-amino-6-(5-phosphoribosylamino)uracil reductase (EC 1.1.1.193); ribE (PF0061): Riboflavin synthase alpha chain (EC 2.5.1.9).
- ribU. Site: TTGTTCTGAAAATGGAACAA at 133 (score 6.1). Genes: ribU (PF0163): Substrate-specific component RibU of riboflavin ECF transporter.
